Pathway figure: Collagen type IV alpha 1 (COL4A1) and collagen type XIII alpha 1 (COL13A1) produced in cancer cells promote tumor budding at the invasion front in human urothelial carcinoma of the bladder
Paper: Collagen type IV alpha 1 (COL4A1) and collagen type XIII alpha 1 (COL13A1) produced in cancer cells promote tumor budding at the invasion front in human urothelial carcinoma of the bladder. Makito Miyake, et al. Oncotarget. 2017 May 30;8(22):36099-36114. PMC5482641, F3
Candidate Homo sapiens genes, from OCR of the figure and alias matching: SMAD5, SMAD1, COL4A1, CGB3, CTSS, HPGD, ST14, COL18A1, PRSS2, STEAP1, UNG, CP, GJB3, IFITM1, CFD, IRF7, DNASE2, SERPINB1, CEBPA, CDH3, BGN, KYNU, CPS1, H19

Caption: Gene networks for COL4A1 (top) and COL13A1 (bottom) and several of their interaction partners were generated through Ingenuity Pathway Analysis (IPA). Black arrowheads indicate COL4A1 and COL13A1. Colored nodes are shaded by their relative expression (green with low expression and red with higher expression), with color intensity indicating relative expression. The shape of the node indicates the major function of the protein. Lines denote biding of the products of the two genes, while a line with an arrow denotes that one protein acts on another. A dotted line denotes an indirect relationship, and a solid line denotes a direct relationship.
